Organisms with evidence: Hyphomicrobium methylovorum GM2, Hyphomicrobium zavarzinii ZV580, Methylobacter whittenburyi, Methylobacterium extorquens AM1, Methylobacterium organophilum, Methylocystis echinoides, Methylocystis minimus, Methylocystis parvus, Methylocystis pyriformis, Methylosinus sporium, Methylosinus trichosporium
Source: MetaCyc

Steps:
1. 2 acetyl-CoA + an oxidized electron-transfer flavoprotein + 2 NADPH + CO2 + 2 H+ => glyoxylate + propanoyl-CoA + coenzyme A + a reduced electron-transfer flavoprotein + 2 NADP+
   no enzyme is linked to this step in the database
   follows step 12
2. glyoxylate + L-serine <=> glycine + hydroxypyruvate (EC 2.6.1.45)
   enzyme: serine:glyoxylate aminotransferase [Arabidopsis thaliana], encoded by AGT1 (At2g13360)
   enzyme: L-serine:glyoxylate aminotransferase [Methylobacterium extorquens], encoded by sgaA
   enzyme: L-serine:glyoxylate aminotransferase [Hyphomicrobium methylovorum], encoded by sgaA (O08374)
3. formaldehyde + a tetrahydrofolate => a 5,10-methylenetetrahydrofolate + H2O (EC 2.1.2; spontaneous)
4. glycine + a 5,10-methylenetetrahydrofolate + H2O <=> L-serine + a tetrahydrofolate (EC 2.1.2.1)
   enzyme: serine hydroxymethyltransferase [Arabidopsis thaliana], encoded by SHM1 (At4g37930)
   enzyme: serine hydroxymethyltransferase [Saccharomyces cerevisiae], encoded by SHM2 (YLR058C), SHM1 (YBR263W)
   enzyme: 5,10-methylenetetrahydrofolate:glycine hydroxymethyltransferase, gene not recorded (protein serine hydroxymethyltransferase)
   enzyme: serine hydroxymethyltransferase, gene not recorded (protein serine hydroxymethyltransferase subunit); cofactors: a tetrahydrofolate; inhibited by glyoxylate, pyridoxal 5'-phosphate, Na+, K+, Ca2+
   enzyme: serine hydroxymethyltransferase [Homo sapiens], encoded by SHMT2 (P34897); located in mitochondrion
   enzyme: serine hydroxymethyltransferase [Mycoplasma pneumoniae], encoded by glyA (MPN_576); located in cytosol
   enzyme: serine hydroxymethyltransferase [Homo sapiens], encoded by SHMT1 (P34896); located in cytosol
   enzyme: serine hydroxymethyltransferase, gene not recorded
   enzyme: serine hydroxymethyltransferase [Hyphomicrobium methylovorum], encoded by glyA (P34895); cofactors: pyridoxal 5'-phosphate
   enzyme: 5,10-methylenetetrahydrofolate:glycine hydroxymethyltransferase [Escherichia coli], encoded by glyA (b2551); cofactors: pyridoxal 5'-phosphate; inhibited by methylmethanethiosulfonate, 5,5'-dithio-bis-2-nitrobenzoate, chloride (competitive), D-alanine; located in cytosol
   enzyme: serine hydroxymethyltransferase, gene not recorded; cofactors: pyridoxal 5'-phosphate; inhibited by pyridoxamine 5'-phosphate
   enzyme: serine hydroxymethyltransferase [Sinorhizobium meliloti], encoded by glyA1 (R01208); cofactors: pyridoxal 5'-phosphate
   enzyme: 5,10-methylenetetrahydrofolate:glycine hydroxymethyltransferase [Methylobacterium extorquens], encoded by glyA; located in cytosol
   follows step 2
5. L-serine + glyoxylate <=> hydroxypyruvate + glycine (EC 2.6.1.45)
   enzyme: L-serine:glyoxylate aminotransferase [Hyphomicrobium methylovorum], encoded by sgaA (O08374); cofactors: pyridoxal 5'-phosphate; inhibited by Hg2+, 3-chloro-L-alanine, iodoacetamide, D-cycloserine, Ag+, phenylhydrazine, p-chloromercuribenzoate, semicarbazide, hydroxylamine
   enzyme: serine-glyoxylate aminotransferase [Hyphomicrobium methylovorum], encoded by sgaA (O08374)
   enzyme: serine-glyoxylate aminotransferase [Methylobacterium extorquens], encoded by sgaA
6. hydroxypyruvate + NAD(P)H + H+ <=> (R)-glycerate + NAD(P)+ (EC 1.1.1.81)
   enzyme: hydroxypyruvate reductase [Hyphomicrobium methylovorum], encoded by hprA (P36234)
   enzyme: hydroxypyruvate oxidoreductase [Homo sapiens], encoded by GRHPR (MSTP035)
   enzyme: hydroxypyruvate reductase [Arabidopsis thaliana], encoded by HPR2 (At1g79870); inhibited by 2-hydroxymalonate, oxalate; located in cytosol
   enzyme: hydroxypyruvate reductase [Arabidopsis thaliana], encoded by HPR3 (At1g12550); located in plastid
   enzyme: hydroxypyruvate reductase Me [Methylobacterium extorquens], encoded by hprA (MexAM1_META1p1727)
7. (R)-glycerate + ATP => H+ + 2-phospho-D-glycerate + ADP (EC 2.7.1.165)
   enzyme: glycerate 2-kinase [Escherichia coli], encoded by glxK (b0514), garK (b3124); located in cytosol
   enzyme: glycerate 2-kinase, gene not recorded; activated by ammonium (allosteric), K+ (allosteric)
   enzyme: glycerate 2-kinase [Pseudomonas simiae], encoded by PS417_13970 (A0A1N7UI49)
   enzyme: glycerate 2-kinase, gene not recorded
   enzyme: glycerate 2-kinase [Sulfolobus tokodaii], encoded by ST2037 (STK_20370); cofactors: Co2+
   enzyme: glycerate 2-kinase [Methylobacterium extorquens], encoded by gckA; located in cytosol
8. 2-phospho-D-glycerate <=> phosphoenolpyruvate + H2O (EC 4.2.1.11)
   enzyme: phosphoglycerate enolase [Homo sapiens], encoded by ENO2 (P09104), ENO3 (P13929), ENO1 (P06733); located in cytosol
   enzyme: enolase [Pyrococcus furiosus], encoded by eno (PF0215); cofactors: Mn2+, Mg2+; inhibited by citrate (competitive), D-threo-isocitrate
   enzyme: enolase [Saccharomyces cerevisiae], encoded by ENO2 (YHR174W)
   enzyme: enolase, gene not recorded (protein cytosolic enolase); activated by Mg2+; inhibited by diphosphate (competitive), Ni2+ (competitive), 2-phosphoglycolate (competitive), fluoride, Ca2+ (noncompetitive)
   enzyme: enolase, gene not recorded (protein Eno); cofactors: Mg2+; inhibited by phosphate (competitive), fluoride (competitive)
   enzyme: enolase [Hevea brasiliensis], encoded by ENO1 (Q9LEJ0)
   enzyme: enolase [Synechococcus elongatus], encoded by eno (Synpcc7942_0639)
   enzyme: enolase, gene not recorded
   enzyme: phosphopyruvate hydratase [Methanothermobacter thermautotrophicus], encoded by eno (MTH_43)
   enzyme: enolase [Escherichia coli], encoded by eno (b2779); cofactors: Mg2+; inhibited by fluoride; located in cytosol, extracellular space, cytoskeleton
   enzyme: enolase [Streptococcus mutans], encoded by eno (SMU_1247); activated by Mg2+ (allosteric); inhibited by fluoride (competitive), fluoride (noncompetitive), acidulated phosphate fluoride (competitive)
   enzyme: enolase [Mycoplasma pneumoniae], encoded by eno (MPN_606)
   enzyme: enolase [Lactobacillus plantarum], encoded by eno (Q5NJY7)
   enzyme: enolase [Arabidopsis thaliana], encoded by LOC2 (At2g36530); located in cytoplasm
   enzyme: enolase, gene not recorded (protein plastidic enolase); activated by Mg2+; inhibited by Ca2+ (competitive), 2-phosphoglycolate (competitive), diphosphate (competitive), fluoride, Ni2+ (competitive)
   enzyme: enolase [Thermotoga maritima], encoded by eno; located in cytosol
   enzyme: enolase [Methylobacterium extorquens], encoded by eno
9. phosphoenolpyruvate + hydrogencarbonate => phosphate + oxaloacetate (EC 4.1.1.31)
   enzyme: phosphoenolpyruvate carboxylase, gene not recorded
   enzyme: phosphoenolpyruvate carboxylase [Arabidopsis thaliana], encoded by PPC3 (At3g14940); located in cytosol
   enzyme: phosphoenolpyruvate carboxylase, gene not recorded; cofactors: Mg2+; activated by β-D-glucose 6-phosphate (allosteric), glycine (allosteric); inhibited by (S)-malate (allosteric), L-aspartate (allosteric)
   enzyme: phosphoenolpyruvate carboxylase [Methanothermobacter thermautotrophicus], encoded by ppcA (MTH_943); activated by Mg2+ (allosteric); inhibited by GTP, L-aspartate, ATP, potassium chloride, sodium chloride, ADP
   enzyme: phosphoenolpyruvate carboxylase [Methylobacterium extorquens], encoded by ppcA (MexAM1_META1p1732)
   enzyme: phosphoenolpyruvate carboxylase, gene not recorded; activated by phosphate
   enzyme: phosphoenolpyruvate carboxylase [Escherichia coli], encoded by ppc (b3956); cofactors: Mg2+; activated by dioxane, acetyl-CoA (allosteric), β-D-fructose 1,6-bisphosphate (allosteric), GTP (allosteric), CDP, CMP, an alcohol; inhibited by L-aspartate (allosteric), (S)-malate (allosteric), (RS)-phosphomalate, phospholactate (competitive); located in cytosol
   enzyme: phosphoenolpyruvate carboxylase [Zea mays], encoded by pep1; located in cytoplasm
10. oxaloacetate + NADH + H+ <=> (S)-malate + NAD+ (EC 1.1.1.37)
   enzyme: malate dehydrogenase [Arabidopsis thaliana], encoded by AT5G09660 (At5g09660), AT1G53240 (At1g53240), AT2G22780 (At2g22780)
   enzyme: malate dehydrogenase (NAD-linked) [Methylobacterium extorquens], encoded by mdh (MexAM1_META1p1537)
   enzyme: malate dehydrogenase (NAD) [Arabidopsis thaliana], encoded by At3G47520 (At3g47520); located in chloroplast
   enzyme: malate dehydrogenase (NAD) [Medicago sativa], encoded by cMDH (O48905); located in cytosol
   enzyme: malate dehydrogenase [Sus scrofa], encoded by MDH1 (P11708)
   enzyme: malate dehydrogenase [Mytilus trossulus], encoded by cmdh (Q3S893)
   enzyme: malate dehydrogenase [Mycobacterium tuberculosis], encoded by mdh (Rv1240)
   enzyme: malate dehydrogenase [Homo sapiens], encoded by MDH1 (P40925)
   enzyme: malate dehydrogenase (NAD), gene not recorded
   enzyme: malate dehydrogenase [Triticum aestivum], encoded by cyMDH (A3KLL4); located in cytosol
   enzyme: malate dehydrogenase [Escherichia coli], encoded by mdh (b3236); located in membrane, cytosol
   enzyme: malate dehydrogenase, gene not recorded
   enzyme: malate dehydrogenase [Homo sapiens], encoded by MDH2 (P40926); located in mitochondrial lumen
11. (S)-malate + coenzyme A + ATP <=> phosphate + (S)-malyl-CoA + ADP (EC 6.2.1.9)
   enzyme: malate thiokinase [Methylobacterium extorquens], encoded by mtkB (MexAM1_META1p1731) + mtkA (MexAM1_META1p1730)
12. (S)-malyl-CoA <=> glyoxylate + acetyl-CoA (EC 4.1.3.24)
   enzyme: malyl coenzyme A lyase [Methylobacterium extorquens], encoded by mclA (P71503); activated by Mg2+ (allosteric); inhibited by (R)-malyl-CoA
   enzyme: L-malyl CoA lyase [Chloroflexus aurantiacus], encoded by mclA (Caur_0174); activated by Mg2+ (allosteric)
   enzyme: (S)-malyl-CoA lyase, gene not recorded (protein L-malyl-CoA/beta-methylmalyl-CoA lyase monomer)
   enzyme: malyl-CoA synthase [Haloarcula marismortui], encoded by ms (rrnAC1965); cofactors: Mg2+
   enzyme: (S)-malyl-CoA lyase [Haloarcula marismortui], encoded by mcl (rrnAC0690); cofactors: Mn2+
   enzyme: malyl-CoA lyase [Rhodobacter capsulatus], encoded by mcl1 (B6E2X2); activated by Mn2+ (allosteric)
   enzyme: malyl coenzyme A lyase [Cereibacter sphaeroides], encoded by mcl1
13. 2-phospho-D-glycerate <=> 3-phospho-D-glycerate (EC 5.4.2.11)
   enzyme: 2,3-bisphosphoglycerate-dependent phosphoglycerate mutase [Saccharomyces cerevisiae], encoded by GPM1 (YKL152C); cofactors: 2,3-diphospho-D-glycerate
   enzyme: 2,3-bisphosphoglycerate-dependent phosphoglycerate mutase [Homo sapiens], encoded by BPGM (P07738), PGAM2 (P15259); cofactors: 2,3-diphospho-D-glycerate
   enzyme: 2,3-bisphosphoglycerate-dependent phosphoglycerate mutase [Homo sapiens], encoded by PGAM1 (CDABP0006); cofactors: 2,3-diphospho-D-glycerate; located in cytosol
   enzyme: phosphoglycerate mutase [Escherichia coli], encoded by gpmA (b0755); cofactors: 2,3-diphospho-D-glycerate; inhibited by vanadate, phosphate, K+; located in cytosol
   enzyme: 2,3-bisphosphoglycerate-dependent phosphoglycerate mutase [Thermotoga maritima], encoded by apgM (TM_1774); cofactors: 2,3-diphospho-D-glycerate
   follows step 7

Genes (48): AGT1, sgaA, SHM1, SHM2, SHMT2, glyA, SHMT1, glyA1, hprA, GRHPR, HPR2, HPR3, glxK, PS417_13970, garK, ST2037, gckA, ENO2, eno, ENO1, ENO3, LOC2, PPC3, ppcA, ppc, pep1, AT5G09660, mdh, At3G47520, cMDH, MDH1, cmdh, AT1G53240, cyMDH, AT2G22780, MDH2, mtkB, mtkA, mclA, ms, mcl, mcl1, GPM1, BPGM, PGAM1, gpmA, apgM, PGAM2

The pathway described above is: formaldehyde assimilation I (serine pathway)

Identifier: PWY-1622
Pathway class: Formaldehyde Assimilation
Linked pathways: glyoxylate -> ethylmalonyl-CoA pathway -> glyoxylate cycle; formaldehyde -> methanol and methylamine oxidation to formaldehyde; acetyl-CoA -> ethylmalonyl-CoA pathway -> glyoxylate cycle
Expected taxonomic range: Bacteria
Key reactions: malate thiokinase; malyl coenzyme A lyase; hydroxypyruvate reductase; glycerate 2-kinase
References: PMID 8092853, 2110811, 1515161, 241747, 353476, 6768606

Summary:
Methanotrophic bacteria oxidize methane and methanol to formaldehyde, which can be assimilated to form intermediates of the central metabolic pathways. These intermediate compounds are subsequently used for biosynthesis [PMID 353476, 6768606, 2110811].

There are two known pathways that are used by methanotrophic bacteria for the assimilation of formaldehyde: the serine pathway (this pathway) and the RuMP cycle (see formaldehyde assimilation II (RuMP Cycle)) [Hanson96].

In the first reaction of the serine pathway, formaldehyde reacts with glycine to form serine. The reaction is catalyzed by serine hydroxymethyltransferase (SHMT), an enzyme that uses tetrahydropteroyl mono-L-glutamate (THF) as a cofactor. When formaldehyde is bound to it, it forms 5,10-methylenetetrahydropteroyl mono-L-glutamate. During the reaction the formaldehyde is transferred from 5,10-methylenetetrahydropteroyl mono-L-glutamate to the glycine, forming L-serine. Two such enzymes, one for assimilation of formaldehyde and one for biosynthesis of glycine from serine, are known in Methylobacterium extorquens AM1 and Methylobacterium organophilum [PMID 241747]. In the next step serine is transaminated with glyoxylate as the amino group acceptor by the enzyme serine-glyoxylate aminotransferase, to produce hydroxypyruvate and glycine (the glycine can be recycled and serve as a substrate for serine hydroxymethyltransferase). Hydroxypyruvate is reduced to glycerate by hydroxypyruvate reductase. glycerate 2-kinase catalyzes the addition of a phosphate group from ATP to produce 2-phosphoglycerate.

At this point there is a split in the pathway. Some of the 2-phosphoglycerate is converted by 2,3-bisphosphoglycerate-dependent phosphoglycerate mutase to 3-phosphoglycerate, which is an intermediate of the central metabolic pathways, and is used for biosynthesis. The rest of the 2-phosphoglycerate is converted by an enolase to phosphoenolpyruvate. phosphoenolpyruvate carboxylase then catalyzes the fixation of carbon dioxide coupled to the conversion of phosphoenolpyruvate to oxaloacetate, which is reduced to malate by malate dehydrogenase (NAD-linked). Malyl coenzyme A is formed in a reaction catalyzed by malate thiokinase and is cleaved by malyl coenzyme A lyase into acetyl coA and glyoxylate. These two enzymes (malate thiokinase and malyl coenzyme A lyase), as well as hydroxypyruvate reductase and glycerate-2-kinase, are uniquely present in methylotrophs that contain the serine pathway [PMID 8092853, 1515161, 6768606].

The next part of the pathway is not as well characterized. The fate of the acetyl coenzyme A depends on wheher the organism possesses the enzyme isocitrate lyase, which is a key enzyme of the glyoxylate cycle. If the enzyme is present, acetyl CoA is converted to glyoxylate by the glyoxylate cycle. However, if the enzyme is missing, it is converted by another unknown pathway [PMID 2110811]. In any case, the resulting glyoxylate can serve as substrate for serine-glyoxylate aminotransferase, regenerating glycine and closing the circle.

The net balance of this cycle is the fixation of two mols of formaldehyde and 1 mol of CO2 into 1 mol of 3-phosphoglycerate, which is used for biosynthesis, at the expense of 2 mols ATP and the oxidation of 2 mols of NAD(P)H.

Please note that reaction 2.6.1.45 (catalyzed by serine-glyoxylate aminotransferase) appears twice in the diagram, (once for the reaction L-serine to hydroxypyruvate, and once for the reaction glyoxylate to glycine) even though in reality the two reactions are coupled.
